phenylpyruvic acid
Danio rerio, Comparative Toxicogenomics Database, MeSH C031606

Effects on cell and tissue processes:
- [azo rubin S affects carboxylic acid metabolic process] which results in decreased abundance of phenylpyruvic acid, in Embryo, Nonmammalian (PMID 35146542)
- [azo rubin S affects carboxylic acid metabolic process] which results in increased abundance of phenylpyruvic acid, in Embryo, Nonmammalian (PMID 35146542)
